Phosphatidic acid: a new therapeutic lead to suppress hepatic glucose production
Phosphatidic acid: a new therapeutic lead to suppress hepatic glucose production. Anil K Agarwal, et al. Diabetes Manag (Lond). 2014;4(4):323-326. PMC4582667, F1

(A) Chemical structure of C16:0/18:1 PA. This molecular species of PA was among several PAs that were found to be elevated in the livers of Agpat2−/− mice. This PA increased the glucose output when added to primary mouse hepatocytes obtained from Agpat2−/− mice.PA is a signaling molecule and the novel finding was that PA increased the glucose production (B) in primary hepatocytes isolated from Agpat2−/− mice. The increase in mRNA expression of key gluconeogenic genes, Pepck and G6pase (C & D) and increase in reporter activity of Pepck and G6pase (E & F) in the presence of C16:0/18:1 PA. (G) Various pathways leading to the synthesis of PA and its effect on gluconeogenesis. PA can be formed in four different ways: G3P is acylated by Gpat to form LPA with further acylation of LPA to PA by Agpat2; hydrolysis of PC to PA by Pld; phosphorylation of DAG to PA by Dagk; and by the PI cycle. In the PI cycle, PA is converted to CDP-DAG, an intermediate for the synthesis of PI in the presence of Cds. CDP-DAG is converted to PI by Pis. The conversion of PI to PIP2 is carried out by Pip5k. DAG can be formed by hydrolysis of PIP2 by Plc. This is a speculative PA synthesis cycle that awaits experimental confirmation. Shown also is the gluconeogenesis pathway activated by key gluconeogenic enzymes phosphoenolpyruvate carboxykinase (Pepck and G6pase).*p < 0.05 considered statistically significant.↑: Increased expression; CDP: Cytidine diphosphate; DAG: Diacylglycerol; G3P: Glycerol-3-phosphate; LPA:_Lysophosphatidic acid; PA:_Phosphatidic acid; PC: Phosphatidylcholine; PI: Phosphatidylinositol; PIP2: PI-4,5-bisphosphate.Data taken from [].

Text mining of the figure suggests these Homo sapiens genes: LPA, AGPAT2, PC
Text mining of the figure suggests these Mus musculus genes: Agpat2, pid, pc, Pcx
